CD81 (CD81 molecule)
Homo sapiens, CollecTRI2

Regulator class: other regulator or complex
Content: signed links from curated resources and from text mining of abstracts (ExTRI2); counts in brackets are statements of an increase or a decrease

Activated targets (1):
- HAMP (hepcidin antimicrobial peptide): GOA
